Iso-C13:0 ACP (cpd17009) in ModelSEED biochemistry

formula C13H25OX, charge 0, mass 198.0

Formed in:
- ATP + ACP + Iso-C13:0 <=> PPi + AMP + Iso-C13:0 ACP (rxn13658, EC 6.2.1.20)
- 6 NADPH + 6 H+ + 3 Malonyl-acyl-carrierprotein- + Iso-C7:0 ACP <=> 3 H2O + 6 NADP + 3 CO2 + 3 ACP + Iso-C13:0 ACP (rxn13666, EC 2.3.1.41)
Consumed in:
- Glycerol-3-phosphate + 0.25 Octadecenoyl-ACP + 0.38 Hexadecenoyl-ACP + 0.02 Octadecanoyl-ACP + 0.13 Palmitoyl-ACP + 0.13 Iso-C17:0 ACP + 0.07 Iso-C13:0 ACP + 0.12 Iso-C14:0 ACP + 0.33 iso-C15:0 ACP + 0.15 Iso-C16:0 ACP + 0.03 heptadecanoyl-ACP (n-C17:0ACP) + 0.25 heptadecenoyl ACP (C17:1ACP) + 0.02 pentadecanoyl-ACP (n-C15:0ACP) + 0.12 pentadecenoyl-ACP (C15:1ACP) <=> 1,2-diacyl-sn-glycerol 3-phosphate + 2 ACP (rxn13736)